MNXR161538: Phospholipid: diacylglycerol acyltransferase (18:2(9Z,12Z)/20:5(5Z,8Z,11Z,14Z,17Z)/18:3(6Z,9Z,12Z))

Reaction: 1,2-Diacyl-sn-glycerol(18:2(9Z,12Z)/20:5(5Z,8Z,11Z,14Z,17Z)) (MNXM1091559) + Phosphatidylcholine(20:5(5Z,8Z,11Z,14Z,17Z)/18:3(6Z,9Z,12Z)) (MNXM1093801) = 1-20:5(5Z,8Z,11Z,14Z,17Z)-2-lysophosphatidylcholine (MNXM1091654) + Triacylglycerol (18:2(9Z,12Z)/20:5(5Z,8Z,11Z,14Z,17Z)/18:3(6Z,9Z,12Z)) (MNXM1094224)
Not balanced or not checked.
Compounds:
- 1,2-Diacyl-sn-glycerol(18:2(9Z,12Z)/20:5(5Z,8Z,11Z,14Z,17Z)) (MNXM1091559; biggM:12dgr182n6205n3)
- Phosphatidylcholine(20:5(5Z,8Z,11Z,14Z,17Z)/18:3(6Z,9Z,12Z)) (MNXM1093801; biggM:pc205n3183n6)
- 1-20:5(5Z,8Z,11Z,14Z,17Z)-2-lysophosphatidylcholine (MNXM1091654; biggM:1agpc205)
- Triacylglycerol (18:2(9Z,12Z)/20:5(5Z,8Z,11Z,14Z,17Z)/18:3(6Z,9Z,12Z)) (MNXM1094224; biggM:tag182n6205n3183n6)

The same reaction in each source database:
- BiGG PLDAGAT_LNA_EPA_GLNA_PC_7_c (Phospholipid: diacylglycerol acyltransferase (18:2(9Z,12Z)/20:5(5Z,8Z,11Z,14Z,17Z)/18:3(6Z,9Z,12Z))): 1-20:5(5Z,8Z,11Z,14Z,17Z)-2-lysophosphatidylcholine + Triacylglycerol (18:2(9Z,12Z)/20:5(5Z,8Z,11Z,14Z,17Z)/18:3(6Z,9Z,12Z)) = Phosphatidylcholine(20:5(5Z,8Z,11Z,14Z,17Z)/18:3(6Z,9Z,12Z)) + 1,2-Diacyl-sn-glycerol(18:2(9Z,12Z)/20:5(5Z,8Z,11Z,14Z,17Z))
